# Selenocompound metabolism - Homo sapiens (human)
KEGG pathway hsa00450
Organism: Homo sapiens (human) (Eukaryotes > Animals > Mammals > Primates)
Class: Metabolism > Metabolism of other amino acids

Reactions:
  L-Selenocysteine => L-Alanine + Hydrogen selenide. L-Selenocysteine + Reduced acceptor <=> Hydrogen selenide + L-Alanine + Acceptor (R03599, EC 4.4.1.16). Catalysed by selenocysteine lyase: SCLY (51540).
  Hydrogen selenide => Selenophosphoric acid. ATP + Hydrogen selenide + H2O <=> AMP + Selenophosphoric acid + Orthophosphate (R03595, EC 2.7.9.3). Catalysed by selenide, water dikinase: SEPHS2 (22928), SEPHS1 (22929).
  O-Phosphoseryl-tRNA(Sec) + Selenophosphoric acid => L-Selenocysteinyl-tRNA(Sec). O-Phosphoseryl-tRNA(Sec) + Selenophosphoric acid + H2O <=> L-Selenocysteinyl-tRNA(Sec) + 2 Orthophosphate (R08224, EC 2.9.1.2). Catalysed by O-phospho-L-seryl-tRNASec:L-selenocysteinyl-tRNA synthase: SEPSECS (51091).
  Dimethyl selenide <=> Trimethylselenonium. S-Adenosyl-L-methionine + Dimethyl selenide <=> S-Adenosyl-L-homocysteine + Trimethylselenonium (R09370, EC 2.1.1.96). Catalysed by methyltransferase: INMT (11185).
  Selenate => Adenylyl selenate. ATP + Selenate <=> Diphosphate + Adenylyl selenate (R04929, EC 2.7.7.4). Catalysed by 3'-phosphoadenosine 5'-phosphosulfate synthase: PAPSS2 (9060), PAPSS1 (9061).
  Se-Methyl-L-selenocysteine => Methaneselenol. Se-Methyl-L-selenocysteine + H2O <=> Pyruvate + Ammonia + Methaneselenol (R09366, EC 4.4.1.1, 4.4.1.13). Catalysed by kynurenine---oxoglutarate transaminase / cysteine-S-conjugate beta-lyase / glutamine---phenylpyruvate transaminase: KYAT3 (56267), KYAT1 (883); cystathionine gamma-lyase: CTH (1491).
  Se-Methyl-L-selenocysteine => Methylselenopyruvate. Se-Methyl-L-selenocysteine + 4-Methylthio-2-oxobutanoic acid <=> Methylselenopyruvate + L-Methionine (R09373, EC 2.6.1.-). Catalysed by kynurenine---oxoglutarate transaminase / cysteine-S-conjugate beta-lyase / glutamine---phenylpyruvate transaminase: KYAT3, KYAT1.
  L-Selenocystathionine => Selenohomocysteine. L-Selenocystathionine + H2O <=> Selenohomocysteine + Ammonia + Pyruvate (R04941, EC 4.4.1.13). Catalysed by kynurenine---oxoglutarate transaminase / cysteine-S-conjugate beta-lyase / glutamine---phenylpyruvate transaminase: KYAT3, KYAT1.
  Selenohomocysteine => L-Selenomethionine. Selenohomocysteine + 5-Methyltetrahydropteroyltri-L-glutamate <=> L-Selenomethionine + Tetrahydropteroyltri-L-glutamate (R09365, EC 2.1.1.13). Catalysed by 5-methyltetrahydrofolate--homocysteine methyltransferase: MTR (4548).
  L-Selenomethionine => Methaneselenol. L-Selenomethionine + H2O <=> Methaneselenol + Ammonia + 2-Oxobutanoate (R04770, EC 4.4.1.1). Catalysed by cystathionine gamma-lyase: CTH.
  L-Selenomethionine => Selenomethionyl-tRNA(Met). ATP + L-Selenomethionine + tRNA(Met) <=> AMP + Diphosphate + Selenomethionyl-tRNA(Met) (R04773, EC 6.1.1.10). Catalysed by methionyl-tRNA synthetase: MARS1 (4141), MARS2 (92935).
  Selenite => Hydrogen selenide. Hydrogen selenide + 3 NADP+ + 3 H2O <=> Selenite + 3 NADPH + 5 H+ (R03596, EC 1.8.1.9). Catalysed by thioredoxin reductase (NADPH): TXNRD2 (10587), TXNRD3 (114112), TXNRD1 (7296).
  L-Seryl-tRNA(Sec) => O-Phosphoseryl-tRNA(Sec). L-Seryl-tRNA(Sec) + ATP <=> O-Phosphoseryl-tRNA(Sec) + ADP (R08223, EC 2.7.1.164). Catalysed by O-phosphoseryl-tRNA(Sec) kinase: PSTK (118672).
  Methylselenic acid => Methaneselenol. 2 NADPH + 2 H+ + Methylselenic acid <=> 2 NADP+ + 2 H2O + Methaneselenol (R09372, EC 1.8.1.9). Catalysed by thioredoxin reductase (NADPH): TXNRD2, TXNRD3, TXNRD1.

Compounds on the reference map, across all species:
Protein; L-Alanine; Hydrogen selenide; Dimethyl selenide; Selenophosphoric acid; L-Selenomethionine; Selenomethionyl-tRNA(Met); Selenite; Adenylyl selenate; L-Selenocysteine; Se-Methyl-L-selenocysteine; Se-Methylselenomethionine; gamma-Glutamyl-Se-methylselenocysteine; Selenate; Selenohomocysteine; L-Selenocystathionine; Methaneselenol; L-Seryl-tRNA(Sec); L-Selenocysteinyl-tRNA(Sec); O-Phosphoseryl-tRNA(Sec); Selenodiglutathione; Glutathioselenol; Trimethylselenonium; 1-Methylseleno-N-acetyl-D-galactosamine; Methylselenic acid; Methylselenopyruvate; Methylselenocysteine Se-oxide

References:
  Hoefig CS et al. Comparison of different selenocompounds with respect to nutritional value vs. toxicity using liver cells in culture. J Nutr Biochem 22:945-55 (2011) doi:10.1016/j.jnutbio.2010.08.006
  McKenzie MJ et al. Accumulation of an organic anticancer selenium compound in a transgenic Solanaceous species shows wider applicability of the selenocysteine methyltransferase transgene from selenium hyperaccumulators. Transgenic Res 18:407-24 (2009) doi:10.1007/s11248-008-9233-0
  Pinto JT et al. Chemopreventive mechanisms of alpha-keto acid metabolites of naturally occurring organoselenium compounds. Amino Acids 41:29-41 (2011) doi:10.1007/s00726-010-0578-3
  Suzuki KT et al. Selenocysteine beta-lyase and methylselenol demethylase in the metabolism of Se-methylated selenocompounds into selenide. Biochim Biophys Acta 1770:1053-61 (2007) doi:10.1016/j.bbagen.2007.03.007
  Gromer S and Gross JH. Methylseleninate is a substrate rather than an inhibitor of mammalian thioredoxin reductase. Implications for the antitumor effects of selenium. J Biol Chem 277:9701-6 (2002) doi:10.1074/jbc.M109234200
